HeLa cell line
Organism: Homo sapiens
Source: UniProt tissue, tissue

Members (3):
1. ST13P4, SYBU, TFAP2E